Trim28 (tripartite motif-containing 28)
Rattus norvegicus, PhosphoSitePlus regulatory sites

Protein type: EC 6.3.2.-; KINASE; Kinase, protein; Ligase; Nuclear receptor co-regulator; Protein kinase, atypical; SUMO LIGASE; SUMO ligase; Transcription, coactivator/corepressor; UBIQUITIN LIGASE; Ubiquitin conjugating system; Ubiquitin ligase
UniProt: O08629

Modified sites with a known effect (1):
- S825 phosphorylation: LPSAGLSsQELSGPG | function: molecular association, regulation | process: cell growth, induced; apoptosis, inhibited | protein binding: PCNA (induced) | note: inhibits PCNA binding to CUL4A and hence its ubiquitination and degradation | PMID 35799276
